EAF7 (SGD:S000005080)
Organism: Saccharomyces cerevisiae S288C
Type: Gene Ontology causal activity model

Annotated activities:
- EAF7 has no recorded molecular function [GO_REF:0000015]
- EAF7 acts in regulation of transcription by RNA polymerase II [PMID 15353583]
- EAF7 acts in DNA repair [PMID 16135807]
Other statements:
- EAF7 (located in nucleus) [PMID 14562095]
- EAF7 (part of NuA4 histone acetyltransferase complex) [PMID 15353583]